Pathway figure: From photomorphogenesis to cancer
Paper: From photomorphogenesis to cancer. Leonardo Salmena, et al. Cell Cycle. 2013 Jan 15;12(2):205-206. PMC3575449, F1
Text mining of the figure suggests these Homo sapiens genes: COP1, CSN2, CSN3, MDM2, SKP2

Caption: Figure 1. The COP9 signalosome (CSN) is a regulator of multiple oncogenic E3-ligases. CSN6 is activated by inputs from activated PI3K kinase pathway, as observed in breast cancers with HER2 amplification. CSN6 controls the activities of the E3 ligases COP1, MDM2 and SKP2. Through COP1, CSN mediates 14–3-3σ degradation, thereby relieving negative regulation of AKT, which, in turn, forms a positive feedback to activate CSN6. By activating MDM2 and SKP2 activity toward their tumor suppressor substrates p53 and p57kip2, respectively, CSN is hypothesized to promote oncogenesis.
